Candidate Homo sapiens genes, from OCR of the figure and alias matching: BAX, MAVS, TBK1, IRF3, CGAS
Candidate Mus musculus genes, from OCR of the figure and alias matching: Bax, Mavs, Tbk1, Irf3, Cgas

Caption: Apoptotic caspases block IFN production through cleavage of pathway components. Mitochondrial outer membrane permeabilization (MOMP) leads to the release of mtDNA as well as mtRNA that can be sensed by the cGAS/STING and MDA5/MAVS pathways, respectively, leading to Type I IFN production. Caspase activation resulting from MOMP blocks the IFN response by cleavage of various components of the cGAS/STING and RLR-MAVS signaling pathway. Activation of apoptotic caspase also suppresses IFN expression due to RNA and DNA virus infection (not shown). Created with BioRender.com (accessed on 18 July 2022).
Paper: Regulation of the Innate Immune Response during the Human Papillomavirus Life Cycle. Cary A. Moody. Viruses. 2022 Aug;14(8):1797. PMC9412305, F5
Pathway figure: The Innate Immune Response during the Human Papillomavirus Life Cycle
